Walnut Prevents Cognitive Impairment by Regulating the Synaptic and Mitochondrial Dysfunction via JNK Signaling and Apoptosis Pathway in High-Fat Diet-Induced C57BL/6 Mice
Walnut Prevents Cognitive Impairment by Regulating the Synaptic and Mitochondrial Dysfunction via JNK Signaling and Apoptosis Pathway in High-Fat Diet-Induced C57BL/6 Mice. Jong Hyun Moon, et al. Molecules. 2022 Aug;27(16):5316. PMC9414791, F12

A schematic illustration shows the immunomodulatory effect of 80% ethanolic extract from Gimcheon 1ho (GC) cultivar walnut (Juglans regia) on HFD-induced neuroinflammation in mice brain tissues.

Possible Homo sapiens genes, matched automatically to the figure's text: GC, IDE, TNF, IL16, BAX, CHAT
